Schematic diagram of the proposed mechanisms by which betulinic acid ameliorates T-2-toxin-induced oxidative stress and diminishes T-2-toxin-induced apoptosis via the JAK2/STAT3 and BAX/BCL-2/caspase-3 pathways
Betulinic Acid Attenuates T-2-Toxin-Induced Testis Oxidative Damage Through Regulation of the JAK2/STAT3 Signaling Pathway in Mice. Jing Wu, et al. Biomolecules. 2019 Dec;9(12):787. PMC6995557, F5

A schematic diagram of the proposed mechanisms by which betulinic acid ameliorates T-2-toxin-induced oxidative stress and diminishes T-2-toxin-induced apoptosis via the JAK2/STAT3 and BAX/BCL-2/caspase-3 pathways.

Possible Homo sapiens genes, matched automatically to the figure's text: JAK2, CAT, BAX
Possible Mus musculus genes, matched automatically to the figure's text: oh, Hc, Jak2, Cat, Bax, T2
